A drug

Properties
Formula: C12H14N2. C4H4O4
Exact mass: 302.1267
Mol weight: 302.32

Efficacy
Antiparkinsonian, Nicotinic acetylcholine receptor agonist

Targets
CHRNA4/CHRNB2

Pathways of the targets
Neuroactive ligand-receptor interaction (hsa04080)
Cholinergic synapse (hsa04725)

Name of this drug: Altinicline maleate (USAN)
KEGG drug D02839

Classification
Target-based classification of drugs > Ion channels > Ligand-gated ion channels > Acetylcholine (nicotinic) > CHRNA4/CHRNB2

Cross-references
CAS: 192231-16-6
PubChem: 17396996
LigandBox: D02839
